daidzin and daidzein degradation

5 reactions in ModelSEED biochemistry, ordered through shared intermediates.

1. RXN-3591.c (rxn23867): H2O + Daidzin <=> H+ + beta-D-Glucose + Daidzein
2. daidzein reductase (rxn22013): NADPH + 2 H+ + Daidzein <=> NADP + (S)-4',7-dihydroxyisoflavanone. EC 1.3.1.-
3. dihydrodaidzein reductase (rxn23386): NADPH + H+ + (S)-4',7-dihydroxyisoflavanone <=> NADP + (3R,4S)-tetrahydrodaidzein. EC 1.3.1.-; dG'0 -2.1 +/- 0.4 kcal/mol (eQuilibrator)
4. tetrahydrodaidzein dehydratase (rxn23387): (3R,4S)-tetrahydrodaidzein + Donor-H2 <=> H2O + Equol + Acceptor
5. unnamed reaction (rxn41390): H2O + Daidzin <=> D-Glucose + H+ + Daidzein

Classes: Flavonoid Degradation; Secondary Metabolite Degradation; Degradation/Utilization/Assimilation